Pathway: tricarboxylic acid cycle
Organism: Mycobacterium sp. (strain MCS)

Class: Carbohydrate metabolism

Sub-pathway: oxaloacetate from (S)-malate (quinone route)
Step 1 of 1: Probable malate:quinone oxidoreductase, gene mqo (Mmcs_2069), UniProt Q1BAA7, EC 1.1.5.4
  (S)-malate + a quinone = a quinol + oxaloacetate [RHEA:46012]
  Cofactors: FAD
  Evidence for the pathway: by sequence model

Sub-pathway: succinate from 2-oxoglutarate (transferase route)
Step 1 of 2: Multifunctional 2-oxoglutarate metabolism enzyme, gene kgd (Mmcs_3973), UniProt Q1B4V6, EC 2.2.1.5, 4.1.1.71, 1.2.4.2, 2.3.1.61
  glyoxylate + 2-oxoglutarate + H(+) = 2-hydroxy-3-oxoadipate + CO2 [RHEA:14341]
  2-oxoglutarate + H(+) = succinate semialdehyde + CO2 [RHEA:10524]
  N(6)-[(R)-lipoyl]-L-lysyl-[protein] + 2-oxoglutarate + H(+) = N(6)-[(R)-S(8)-succinyldihydrolipoyl]-L-lysyl-[protein] + CO2 [RHEA:12188]
  N(6)-[(R)-dihydrolipoyl]-L-lysyl-[protein] + succinyl-CoA = N(6)-[(R)-S(8)-succinyldihydrolipoyl]-L-lysyl-[protein] + CoA [RHEA:15213]
  Cofactors: Mg(2+), thiamine diphosphate
  Regulation: Alpha-ketoglutarate dehydrogenase and decarboxylase activities are inhibited by unphosphorylated GarA, and allosterically activated by acetyl-CoA, the main substrate of the TCA cycle.

Sub-pathway: succinyl-CoA from 2-oxoglutarate (dehydrogenase route)
Step 1 of 1: Multifunctional 2-oxoglutarate metabolism enzyme, gene kgd (Mmcs_3973), UniProt Q1B4V6, EC 2.2.1.5, 4.1.1.71, 1.2.4.2, 2.3.1.61
  glyoxylate + 2-oxoglutarate + H(+) = 2-hydroxy-3-oxoadipate + CO2 [RHEA:14341]
  2-oxoglutarate + H(+) = succinate semialdehyde + CO2 [RHEA:10524]
  N(6)-[(R)-lipoyl]-L-lysyl-[protein] + 2-oxoglutarate + H(+) = N(6)-[(R)-S(8)-succinyldihydrolipoyl]-L-lysyl-[protein] + CO2 [RHEA:12188]
  N(6)-[(R)-dihydrolipoyl]-L-lysyl-[protein] + succinyl-CoA = N(6)-[(R)-S(8)-succinyldihydrolipoyl]-L-lysyl-[protein] + CoA [RHEA:15213]
  Cofactors: Mg(2+), thiamine diphosphate
  Regulation: Alpha-ketoglutarate dehydrogenase and decarboxylase activities are inhibited by unphosphorylated GarA, and allosterically activated by acetyl-CoA, the main substrate of the TCA cycle.
  Function: Shows three enzymatic activities that share a first common step, the attack of thiamine-PP on 2-oxoglutarate (alpha-ketoglutarate, KG), leading to the formation of an enamine-thiamine-PP intermediate upon decarboxylation. Thus, displays KGD activity, catalyzing the decarboxylation from five-carbon 2-oxoglutarate to four-carbon succinate semialdehyde (SSA). Also catalyzes C-C bond formation between the activated aldehyde formed after decarboxylation of alpha-ketoglutarate and the carbonyl of glyoxylate (GLX), to yield 2-hydroxy-3-oxoadipate (HOA), which spontaneously decarboxylates to form 5-hydroxylevulinate (HLA). And is also a component of the 2-oxoglutarate dehydrogenase (ODH) complex, that catalyzes the overall conversion of 2-oxoglutarate to succinyl-CoA and CO(2). The KG decarboxylase and KG dehydrogenase reactions provide two alternative, tightly regulated, pathways connecting the oxidative and reductive branches of the TCA cycle (By similarity).

Sub-pathway: succinate from succinyl-CoA (ligase route)
Step 1 of 1: Succinate--CoA ligase [ADP-forming] subunit beta, gene sucC (Mmcs_4327), UniProt Q1B3V2, EC 6.2.1.5
  succinyl-CoA + ADP + phosphate => succinate + ATP + CoA [RHEA:17661]
  succinyl-CoA + GDP + phosphate => GTP + succinate + CoA [RHEA:22120]
  Cofactors: Mg(2+)
  Function: Succinyl-CoA synthetase functions in the citric acid cycle (TCA), coupling the hydrolysis of succinyl-CoA to the synthesis of either ATP or GTP and thus represents the only step of substrate-level phosphorylation in the TCA. The beta subunit provides nucleotide specificity of the enzyme and binds the substrate succinate, while the binding sites for coenzyme A and phosphate are found in the alpha subunit.
  Evidence for the pathway: by sequence model
